Lipopolysaccharides (part 15 of 46)
Homo sapiens, Comparative Toxicogenomics Database, MeSH D008070

- ZNF644 mRNA alternative form promotes the reaction [Lipopolysaccharides results in increased expression of HIPK1 protein] (PMID 36052886)
- [S-(1,2-dichlorovinyl)cysteine affects the susceptibility to Lipopolysaccharides] which results in increased expression of HIVEP2 mRNA (PMID 35811015)
- [S-(1,2-dichlorovinyl)cysteine co-treated with Lipopolysaccharides] results in increased expression of HIVEP2 mRNA (PMID 35811015)
- [S-(1,2-dichlorovinyl)cysteine co-treated with Lipopolysaccharides] results in decreased expression of HK3 mRNA (PMID 35811015)
- S-(1,2-dichlorovinyl)cysteine inhibits the reaction [Lipopolysaccharides results in increased expression of HLA-DQA2 mRNA] (PMID 35811015)
- HLA-DRA protein affects the reaction [Lipopolysaccharides results in increased expression of TNF protein] (PMID 28771573)
- [S-(1,2-dichlorovinyl)cysteine affects the susceptibility to Lipopolysaccharides] which results in increased expression of HLA-F mRNA (PMID 35811015)
- [S-(1,2-dichlorovinyl)cysteine affects the susceptibility to Lipopolysaccharides] which results in increased expression of HLA-J mRNA (PMID 35811015)
- [NAT10 protein affects the susceptibility to Lipopolysaccharides] which affects the expression of HMGA1 mRNA (PMID 35877022)
- [NAT10 protein affects the susceptibility to Lipopolysaccharides] which affects the expression of HMGA1P3 mRNA (PMID 35877022)
- 3-(4-methylphenylsulfonyl)-2-propenenitrile inhibits the reaction [[Lipopolysaccharides co-treated with HMGB1 protein] results in increased expression of TLR4 mRNA] (PMID 22014880)
- Acetylcysteine inhibits the reaction [Acrolein promotes the reaction [Lipopolysaccharides results in increased expression of HMGB1 protein]] (PMID 36055550)
- Acrolein promotes the reaction [Lipopolysaccharides results in increased expression of HMGB1 protein] (PMID 36055550)
- apigenin-6,8-di-C-glycopyranoside inhibits the reaction [Lipopolysaccharides results in increased secretion of HMGB1 protein] (PMID 26243020)
- Apigenin analog inhibits the reaction [Acrolein promotes the reaction [Lipopolysaccharides results in increased expression of HMGB1 protein]] (PMID 36055550)
- Apigenin inhibits the reaction [Acrolein promotes the reaction [Lipopolysaccharides results in increased expression of HMGB1 protein]] (PMID 36055550)
- dienogest inhibits the reaction [[Lipopolysaccharides co-treated with HMGB1 protein] results in increased expression of IL6 protein] (PMID 22014880)
- dienogest inhibits the reaction [[Lipopolysaccharides co-treated with HMGB1 protein] results in increased expression of TLR4 mRNA] (PMID 22014880)
- Indoprofen inhibits the reaction [Lipopolysaccharides results in increased secretion of HMGB1 mRNA] (PMID 34755645)
- Indoprofen inhibits the reaction [Lipopolysaccharides results in increased secretion of HMGB1 protein] (PMID 34755645)
- kaempferol 3-O-sophoroside inhibits the reaction [Lipopolysaccharides results in increased secretion of HMGB1 protein] (PMID 22178603)
- [Lipopolysaccharides co-treated with HMGB1 protein] results in increased expression of IL6 protein (PMID 22014880)
- [Lipopolysaccharides co-treated with HMGB1 protein] results in increased expression of TLR4 mRNA (PMID 22014880)
- Lycopene inhibits the reaction [Lipopolysaccharides results in increased secretion of HMGB1 protein] (PMID 22429818)
- Oleanolic Acid inhibits the reaction [Lipopolysaccharides results in increased secretion of HMGB1 protein] (PMID 22386814)
- Polymyxin B inhibits the reaction [[Lipopolysaccharides co-treated with HMGB1 protein] results in increased expression of TLR4 mRNA] (PMID 22014880)
- Progesterone inhibits the reaction [[Lipopolysaccharides co-treated with HMGB1 protein] results in increased expression of IL6 protein] (PMID 22014880)
- Progesterone inhibits the reaction [[Lipopolysaccharides co-treated with HMGB1 protein] results in increased expression of TLR4 mRNA] (PMID 22014880)
- scolymoside inhibits the reaction [Lipopolysaccharides results in increased secretion of HMGB1 protein] (PMID 26243020)
- [Troglitazone results in increased activity of PPARG protein] inhibits the reaction [Lipopolysaccharides results in increased expression of HMGB1 mRNA] (PMID 21617575)
- [Troglitazone results in increased activity of PPARG protein] inhibits the reaction [Lipopolysaccharides results in increased expression of HMGB1 protein] (PMID 21617575)
- [S-(1,2-dichlorovinyl)cysteine affects the susceptibility to Lipopolysaccharides] which results in increased expression of HMGB1P3 mRNA (PMID 35811015)
- [NAT10 protein affects the susceptibility to Lipopolysaccharides] which affects the expression of HMGB1P5 mRNA (PMID 35877022)
- [NAT10 protein affects the susceptibility to Lipopolysaccharides] which affects the expression of HMGB2 mRNA (PMID 35877022)
- [S-(1,2-dichlorovinyl)cysteine affects the susceptibility to Lipopolysaccharides] which results in increased expression of HMGB3P32 mRNA (PMID 35811015)
- [S-(1,2-dichlorovinyl)cysteine co-treated with Lipopolysaccharides] results in decreased expression of HMGB3P32 mRNA (PMID 35811015)
- MIR590 mRNA inhibits the reaction [Lipopolysaccharides results in increased expression of HMGCR mRNA] (PMID 33677747)
- MIR590 mRNA inhibits the reaction [Lipopolysaccharides results in increased expression of HMGCR protein] (PMID 33677747)
- [NAT10 protein affects the susceptibility to Lipopolysaccharides] which affects the expression of HMGCR mRNA (PMID 35877022)
- UBE2I protein inhibits the reaction [Lipopolysaccharides results in increased expression of HMGCR protein] (PMID 33677747)
- [NAT10 protein affects the susceptibility to Lipopolysaccharides] which affects the expression of HMGCS1 mRNA (PMID 35877022)
- [S-(1,2-dichlorovinyl)cysteine affects the susceptibility to Lipopolysaccharides] which results in increased expression of HMGN1P26 mRNA (PMID 35811015)
- [S-(1,2-dichlorovinyl)cysteine co-treated with Lipopolysaccharides] results in increased expression of HMGN1P26 mRNA (PMID 35811015)
- [NAT10 protein affects the susceptibility to Lipopolysaccharides] which affects the expression of HMGN2 mRNA (PMID 35877022)
- [NAT10 protein affects the susceptibility to Lipopolysaccharides] which affects the expression of HMGN2P3 mRNA (PMID 35877022)
- [S-(1,2-dichlorovinyl)cysteine affects the susceptibility to Lipopolysaccharides] which results in increased expression of HMGN2P46 mRNA (PMID 35811015)
- [S-(1,2-dichlorovinyl)cysteine co-treated with Lipopolysaccharides] results in increased expression of HMGN2P46 mRNA (PMID 35811015)
- 6-chloro-2,3,4,9-tetrahydro-1H-carbazole-1-carboxamide inhibits the reaction [catalpol inhibits the reaction [Lipopolysaccharides results in decreased expression of HMOX1 protein]] (PMID 37436358)
- Berberine inhibits the reaction [Lipopolysaccharides results in decreased expression of HMOX1 mRNA] (PMID 40010574)
- Berberine inhibits the reaction [Lipopolysaccharides results in decreased expression of HMOX1 protein] (PMID 40010574)
- catalpol inhibits the reaction [Lipopolysaccharides results in decreased expression of HMOX1 protein] (PMID 37436358)
- Cobalt promotes the reaction [[Lipopolysaccharides co-treated with IFNG protein] results in increased expression of HMOX1 mRNA] (PMID 22173130)
- gingerenone A inhibits the reaction [Lipopolysaccharides results in decreased expression of HMOX1 protein] (PMID 36135333)
- HMOX1 mutant form inhibits the reaction [Cilostazol inhibits the reaction [Lipopolysaccharides results in increased expression of IL1B protein]] (PMID 20131233)
- HMOX1 mutant form inhibits the reaction [Cilostazol inhibits the reaction [Lipopolysaccharides results in increased expression of IL6 protein]] (PMID 20131233)
- HMOX1 mutant form inhibits the reaction [Cilostazol inhibits the reaction [Lipopolysaccharides results in increased expression of TNF protein]] (PMID 20131233)
- HMOX1 mutant form inhibits the reaction [cobaltiprotoporphyrin inhibits the reaction [Lipopolysaccharides results in increased expression of TNF protein]] (PMID 20131233)
- HMOX1 protein affects the reaction [alloin inhibits the reaction [Lipopolysaccharides results in increased expression of NOS2 protein]] (PMID 30769049)
- liensinine inhibits the reaction [Lipopolysaccharides results in decreased expression of HMOX1 protein] (PMID 38692452)
- [Lipopolysaccharides co-treated with Adenosine Triphosphate] results in decreased expression of HMOX1 protein (PMID 38135199)
- [Lipopolysaccharides co-treated with Adenosine Triphosphate] results in increased expression of HMOX1 protein (PMID 34217685)
- [Lipopolysaccharides co-treated with IFNG protein] promotes the reaction [3,4,5,3',4'-pentachlorobiphenyl results in increased expression of HMOX1 mRNA] (PMID 30768972)
- [Lipopolysaccharides co-treated with IFNG protein] results in increased expression of HMOX1 mRNA (PMID 22173130)
- [Lipopolysaccharides co-treated with Resveratrol] results in increased expression of HMOX1 protein (PMID 26497626)
- Lipopolysaccharides promotes the reaction [Nickel results in increased expression of HMOX1 protein] (PMID 23788629)
- Luteolin promotes the reaction [[Lipopolysaccharides co-treated with Adenosine Triphosphate] results in increased expression of HMOX1 protein] (PMID 34217685)
- malvidin inhibits the reaction [[Lipopolysaccharides co-treated with Adenosine Triphosphate] results in decreased expression of HMOX1 protein] (PMID 38135199)
- NFE2L2 gene mutant form inhibits the reaction [Lipopolysaccharides results in decreased expression of HMOX1 protein] (PMID 36135333)
- Organometallic Compounds promotes the reaction [[Lipopolysaccharides co-treated with IFNG protein] results in increased expression of HMOX1 mRNA] (PMID 22173130)
- PIK 75 inhibits the reaction [[Lipopolysaccharides co-treated with Resveratrol] results in increased expression of HMOX1 protein] (PMID 26497626)
- Plant Extracts inhibits the reaction [Lipopolysaccharides results in increased expression of HMOX1 mRNA] (PMID 24001438)
- S-(1,2-dichlorovinyl)cysteine inhibits the reaction [Lipopolysaccharides results in decreased expression of HMOX1 mRNA] (PMID 35811015)
- SIRT1 protein affects the reaction [catalpol inhibits the reaction [Lipopolysaccharides results in decreased expression of HMOX1 protein]] (PMID 37436358)
- SR18292 inhibits the reaction [malvidin inhibits the reaction [[Lipopolysaccharides co-treated with Adenosine Triphosphate] results in decreased expression of HMOX1 protein]] (PMID 38135199)
- [tin protoporphyrin IX results in decreased activity of HMOX1 protein] results in decreased susceptibility to [surfactin peptide results in decreased susceptibility to [Lipopolysaccharides results in increased secretion of IL1B protein]] (PMID 20833156)
- [tin protoporphyrin IX results in decreased activity of HMOX1 protein] results in decreased susceptibility to [surfactin peptide results in decreased susceptibility to [Lipopolysaccharides results in increased secretion of IL6 protein]] (PMID 20833156)
- [tin protoporphyrin IX results in decreased activity of HMOX1 protein] results in decreased susceptibility to [surfactin peptide results in decreased susceptibility to [Lipopolysaccharides results in increased secretion of TNF protein]] (PMID 20833156)
- [S-(1,2-dichlorovinyl)cysteine affects the susceptibility to Lipopolysaccharides] which results in increased expression of HMSD mRNA (PMID 35811015)
- [S-(1,2-dichlorovinyl)cysteine co-treated with Lipopolysaccharides] results in increased expression of HMSD mRNA (PMID 35811015)
- [S-(1,2-dichlorovinyl)cysteine co-treated with Lipopolysaccharides] results in increased expression of HNF1B mRNA (PMID 35811015)
- [S-(1,2-dichlorovinyl)cysteine affects the susceptibility to Lipopolysaccharides] which results in increased expression of HNMT mRNA (PMID 35811015)
- [S-(1,2-dichlorovinyl)cysteine co-treated with Lipopolysaccharides] results in decreased expression of HNMT mRNA (PMID 35811015)
- [NAT10 protein affects the susceptibility to Lipopolysaccharides] which affects the expression of HNRNPA1 mRNA (PMID 35877022)
- [S-(1,2-dichlorovinyl)cysteine affects the susceptibility to Lipopolysaccharides] which results in increased expression of HNRNPA1P27 mRNA (PMID 35811015)
- [S-(1,2-dichlorovinyl)cysteine co-treated with Lipopolysaccharides] results in decreased expression of HNRNPA1P27 mRNA (PMID 35811015)
- [NAT10 protein affects the susceptibility to Lipopolysaccharides] which affects the expression of HNRNPA2B1 mRNA (PMID 35877022)
- [NAT10 protein affects the susceptibility to Lipopolysaccharides] which affects the expression of HNRNPAB mRNA (PMID 35877022)
- [S-(1,2-dichlorovinyl)cysteine affects the susceptibility to Lipopolysaccharides] which results in increased expression of HNRNPCP4 mRNA (PMID 35811015)
- HNRNPD protein inhibits the reaction [Lipopolysaccharides results in increased expression of IL1A mRNA] (PMID 21135123)
- HNRNPD protein inhibits the reaction [Lipopolysaccharides results in increased expression of IL1B mRNA] (PMID 21135123)
- HNRNPD protein inhibits the reaction [Lipopolysaccharides results in increased expression of IL1R1 mRNA] (PMID 21135123)
- HNRNPD protein inhibits the reaction [Lipopolysaccharides results in increased expression of IL36G mRNA] (PMID 21135123)
- HNRNPD protein inhibits the reaction [Lipopolysaccharides results in increased expression of TNF mRNA] (PMID 21135123)
- HNRNPD protein promotes the reaction [Lipopolysaccharides results in increased expression of IL10 mRNA] (PMID 21135123)
- HNRNPD protein promotes the reaction [Lipopolysaccharides results in increased phosphorylation of and results in increased activity of IKBKB protein] (PMID 21135123)
- HNRNPD protein promotes the reaction [Lipopolysaccharides results in increased phosphorylation of and results in increased activity of MAPKAPK2 protein] (PMID 21135123)
- HNRNPD protein promotes the reaction [Lipopolysaccharides results in increased phosphorylation of and results in increased degradation of NFKBIA protein] (PMID 21135123)
- [NAT10 protein affects the susceptibility to Lipopolysaccharides] which affects the expression of HNRNPK mRNA (PMID 35877022)
- Plant Extracts affects the reaction [Lipopolysaccharides affects the expression of HOPX mRNA] (PMID 28070326)
- [S-(1,2-dichlorovinyl)cysteine co-treated with Lipopolysaccharides] results in decreased expression of HOPX mRNA (PMID 35811015)
- [S-(1,2-dichlorovinyl)cysteine affects the susceptibility to Lipopolysaccharides] which results in increased expression of HOXA1 mRNA (PMID 35811015)
- [S-(1,2-dichlorovinyl)cysteine affects the susceptibility to Lipopolysaccharides] which results in increased expression of HOXA3 mRNA (PMID 35811015)
- [S-(1,2-dichlorovinyl)cysteine affects the susceptibility to Lipopolysaccharides] which results in increased expression of HOXA7 mRNA (PMID 35811015)
- HOXA-AS2 inhibits the reaction [Lipopolysaccharides results in increased expression of IL1B protein] (PMID 32048402)
- HOXA-AS2 inhibits the reaction [Lipopolysaccharides results in increased expression of IL6 protein] (PMID 32048402)
- HOXA-AS2 inhibits the reaction [Lipopolysaccharides results in increased expression of TNF protein] (PMID 32048402)
- HOXA-AS2 inhibits the reaction [Lipopolysaccharides results in increased expression of WNT3A protein] (PMID 32048402)
- HOXA-AS2 inhibits the reaction [Lipopolysaccharides results in increased expression of WNT5A protein] (PMID 32048402)
- HOXA-AS2 inhibits the reaction [Lipopolysaccharides results in increased phosphorylation of NFKBIA protein] (PMID 32048402)
- HOXA-AS2 inhibits the reaction [Lipopolysaccharides results in increased phosphorylation of RELA protein] (PMID 32048402)
- MIR106B mRNA inhibits the reaction [HOXA-AS2 inhibits the reaction [Lipopolysaccharides results in increased expression of IL1B protein]] (PMID 32048402)
- MIR106B mRNA inhibits the reaction [HOXA-AS2 inhibits the reaction [Lipopolysaccharides results in increased expression of IL6 protein]] (PMID 32048402)
- MIR106B mRNA inhibits the reaction [HOXA-AS2 inhibits the reaction [Lipopolysaccharides results in increased expression of TNF protein]] (PMID 32048402)
- MIR106B mRNA inhibits the reaction [HOXA-AS2 inhibits the reaction [Lipopolysaccharides results in increased expression of WNT3A protein]] (PMID 32048402)
- MIR106B mRNA inhibits the reaction [HOXA-AS2 inhibits the reaction [Lipopolysaccharides results in increased expression of WNT5A protein]] (PMID 32048402)
- MIR106B mRNA inhibits the reaction [HOXA-AS2 inhibits the reaction [Lipopolysaccharides results in increased phosphorylation of NFKBIA protein]] (PMID 32048402)
- MIR106B mRNA inhibits the reaction [HOXA-AS2 inhibits the reaction [Lipopolysaccharides results in increased phosphorylation of RELA protein]] (PMID 32048402)
- [NAT10 protein affects the susceptibility to Lipopolysaccharides] which affects the expression of HOXB4 mRNA (PMID 35877022)
- [S-(1,2-dichlorovinyl)cysteine affects the susceptibility to Lipopolysaccharides] which results in increased expression of HOXB7 mRNA (PMID 35811015)
- [Lipopolysaccharides co-treated with Resveratrol] results in decreased expression of HOXB9 mRNA (PMID 26667767)
- [S-(1,2-dichlorovinyl)cysteine affects the susceptibility to Lipopolysaccharides] which results in increased expression of HOXB9 mRNA (PMID 35811015)
- [NAT10 protein affects the susceptibility to Lipopolysaccharides] which affects the expression of HOXC8 mRNA (PMID 35877022)
- [S-(1,2-dichlorovinyl)cysteine affects the susceptibility to Lipopolysaccharides] which results in increased expression of HOXD10 mRNA (PMID 35811015)
- [S-(1,2-dichlorovinyl)cysteine affects the susceptibility to Lipopolysaccharides] which results in increased expression of HOXD11 mRNA (PMID 35811015)
- [S-(1,2-dichlorovinyl)cysteine affects the susceptibility to Lipopolysaccharides] which results in increased expression of HPCAL4 mRNA (PMID 35811015)
- [S-(1,2-dichlorovinyl)cysteine co-treated with Lipopolysaccharides] results in decreased expression of HPCAL4 mRNA (PMID 35811015)
- [S-(1,2-dichlorovinyl)cysteine affects the susceptibility to Lipopolysaccharides] which results in increased expression of HPD mRNA (PMID 35811015)
- [S-(1,2-dichlorovinyl)cysteine co-treated with Lipopolysaccharides] results in increased expression of HPD mRNA (PMID 35811015)
- [S-(1,2-dichlorovinyl)cysteine affects the susceptibility to Lipopolysaccharides] which results in increased expression of HPS3 mRNA (PMID 35811015)
- Lipopolysaccharides promotes the reaction [Propofol results in increased expression of HPSE mRNA] (PMID 35953652)
- [S-(1,2-dichlorovinyl)cysteine co-treated with Lipopolysaccharides] results in decreased expression of HR mRNA (PMID 35811015)
- farnesyl pyrophosphate inhibits the reaction [Simvastatin inhibits the reaction [Lipopolysaccharides results in increased activity of HRAS protein]] (PMID 18625914)
- farnesyl pyrophosphate inhibits the reaction [Simvastatin inhibits the reaction [Lipopolysaccharides results in increased localization of HRAS protein]] (PMID 18625914)
- geranylgeranyl pyrophosphate inhibits the reaction [Simvastatin inhibits the reaction [Lipopolysaccharides results in increased activity of HRAS protein]] (PMID 18625914)
- Simvastatin inhibits the reaction [Lipopolysaccharides results in increased activity of HRAS protein] (PMID 18625914)
- Simvastatin inhibits the reaction [Lipopolysaccharides results in increased localization of HRAS protein] (PMID 18625914)
- Simvastatin inhibits the reaction [Lipopolysaccharides results in increased prenylation of HRAS protein] (PMID 18625914)
- Resveratrol inhibits the reaction [Lipopolysaccharides results in increased expression of HRG mRNA] (PMID 26667767)
- ethyl 6-(N-(2-chloro-4-fluorophenyl)sulfamoyl)cyclohex-1-ene-1-carboxylate inhibits the reaction [Lipopolysaccharides results in increased expression of HRH1 mRNA] (PMID 21255012)
- HRH1 protein promotes the reaction [Lipopolysaccharides results in increased expression of IL6 protein] (PMID 21255012)
- Lipopolysaccharides promotes the reaction [Pyrilamine binds to HRH1 protein] (PMID 21255012)
- TLR4 protein promotes the reaction [Lipopolysaccharides results in increased expression of HRH1 mRNA] (PMID 21255012)
- HRH2 protein promotes the reaction [Histamine inhibits the reaction [Lipopolysaccharides results in increased expression of IFNG mRNA]] (PMID 10569698)
- HRH2 protein promotes the reaction [Histamine inhibits the reaction [Lipopolysaccharides results in increased expression of IFNG protein]] (PMID 10569698)
- [S-(1,2-dichlorovinyl)cysteine co-treated with Lipopolysaccharides] results in decreased expression of HRH2 mRNA (PMID 35811015)
- [S-(1,2-dichlorovinyl)cysteine affects the susceptibility to Lipopolysaccharides] which results in increased expression of HS3ST1 mRNA (PMID 35811015)
- [S-(1,2-dichlorovinyl)cysteine co-treated with Lipopolysaccharides] results in decreased expression of HS3ST1 mRNA (PMID 35811015)
- [S-(1,2-dichlorovinyl)cysteine affects the susceptibility to Lipopolysaccharides] which results in increased expression of HS3ST3A1 mRNA (PMID 35811015)
- S-(1,2-dichlorovinyl)cysteine inhibits the reaction [Lipopolysaccharides results in increased expression of HS3ST3B1 mRNA] (PMID 35811015)
- [S-(1,2-dichlorovinyl)cysteine co-treated with Lipopolysaccharides] results in increased expression of HS3ST5 mRNA (PMID 35811015)
- S-(1,2-dichlorovinyl)cysteine inhibits the reaction [Lipopolysaccharides results in increased expression of HS3ST5 mRNA] (PMID 35811015)
- [S-(1,2-dichlorovinyl)cysteine affects the susceptibility to Lipopolysaccharides] which results in increased expression of HSD17B6 mRNA (PMID 35811015)
- [S-(1,2-dichlorovinyl)cysteine affects the susceptibility to Lipopolysaccharides] which results in increased expression of HSD3B7 mRNA (PMID 35811015)
- [NAT10 protein affects the susceptibility to Lipopolysaccharides] which affects the expression of HSP90AB1 mRNA (PMID 35877022)
- [usnic acid co-treated with Lipopolysaccharides] results in decreased expression of HSP90AB1 mRNA (PMID 22777745)
- [usnic acid co-treated with Lipopolysaccharides] results in increased expression of HSPA1A mRNA (PMID 22777745)
- [indirubin-3'-monoxime co-treated with Tetradecanoylphorbol Acetate co-treated with Lipopolysaccharides] results in decreased expression of HSPA2 mRNA (PMID 18958680)
- [NAT10 protein affects the susceptibility to Lipopolysaccharides] which affects the expression of HSPA2 mRNA (PMID 35877022)
- [usnic acid co-treated with Lipopolysaccharides] results in decreased expression of HSPA2 mRNA (PMID 22777745)
- 3-methyladenine promotes the reaction [Lipopolysaccharides results in increased expression of HSPA5 protein] (PMID 28245985)
- 4-phenylbutyric acid inhibits the reaction [Lipopolysaccharides results in increased expression of HSPA5 protein] (PMID 28245985, 33677747)
- [Adenosine Triphosphate co-treated with Lipopolysaccharides] results in increased expression of HSPA5 mRNA (PMID 24149798)
- [Adenosine Triphosphate co-treated with Lipopolysaccharides] results in increased expression of HSPA5 protein (PMID 24149798)
- betadex inhibits the reaction [Lipopolysaccharides results in increased expression of HSPA5 protein] (PMID 33677747)
- ginsenoside Rg1 inhibits the reaction [Lipopolysaccharides results in increased expression of HSPA5 protein] (PMID 30918470)
- MIR590 mRNA inhibits the reaction [Lipopolysaccharides results in increased expression of HSPA5 protein] (PMID 33677747)
- [NAT10 protein affects the susceptibility to Lipopolysaccharides] which affects the expression of HSPA5 mRNA (PMID 35877022)
- Resveratrol inhibits the reaction [[Adenosine Triphosphate co-treated with Lipopolysaccharides] results in increased expression of HSPA5 mRNA] (PMID 24149798)
- Resveratrol inhibits the reaction [[Adenosine Triphosphate co-treated with Lipopolysaccharides] results in increased expression of HSPA5 protein] (PMID 24149798)
- SREBF2 protein affects the reaction [Lipopolysaccharides results in increased expression of HSPA5 protein] (PMID 33677747)
- UBE2I protein inhibits the reaction [Lipopolysaccharides results in increased expression of HSPA5 protein] (PMID 33677747)
- [usnic acid co-treated with Lipopolysaccharides] results in decreased expression of HSPA5 mRNA (PMID 22777745)
- [NAT10 protein affects the susceptibility to Lipopolysaccharides] which affects the expression of HSPA8 mRNA (PMID 35877022)
- S-(1,2-dichlorovinyl)cysteine inhibits the reaction [Lipopolysaccharides results in decreased expression of HSPA8P14 mRNA] (PMID 35811015)
- [S-(1,2-dichlorovinyl)cysteine co-treated with Lipopolysaccharides] results in decreased expression of HSPA8P4 mRNA (PMID 35811015)
- [NAT10 protein affects the susceptibility to Lipopolysaccharides] which affects the expression of HSPD1 mRNA (PMID 35877022)
- [S-(1,2-dichlorovinyl)cysteine co-treated with Lipopolysaccharides] results in increased expression of HSPE1-MOB4 mRNA (PMID 35811015)
- [usnic acid co-treated with Lipopolysaccharides] results in increased expression of HSPH1 mRNA (PMID 22777745)
- Lipopolysaccharides promotes the reaction [Propofol results in increased expression of HTATIP2 mRNA] (PMID 35953652)
- [S-(1,2-dichlorovinyl)cysteine affects the susceptibility to Lipopolysaccharides] which results in increased expression of HTR1B mRNA (PMID 35811015)
- [S-(1,2-dichlorovinyl)cysteine co-treated with Lipopolysaccharides] results in decreased expression of HTR1B mRNA (PMID 35811015)
- HTR3A protein promotes the reaction [Lipopolysaccharides results in increased secretion of IL1B protein] (PMID 15802305)
- HTR3A protein promotes the reaction [Lipopolysaccharides results in increased secretion of IL6 protein] (PMID 15802305)
- HTR4 protein inhibits the reaction [Lipopolysaccharides results in increased secretion of TNF protein] (PMID 15802305)
- HTR4 protein promotes the reaction [Lipopolysaccharides results in increased secretion of IL12B protein] (PMID 15802305)
- HTR4 protein promotes the reaction [Lipopolysaccharides results in increased secretion of IL1B protein] (PMID 15802305)
- HTR4 protein promotes the reaction [Lipopolysaccharides results in increased secretion of IL6 protein] (PMID 15802305)
- HTR7 protein inhibits the reaction [Lipopolysaccharides results in increased secretion of TNF protein] (PMID 15802305)
- HTR7 protein promotes the reaction [Lipopolysaccharides results in increased secretion of IL12B protein] (PMID 15802305)
- HTR7 protein promotes the reaction [Lipopolysaccharides results in increased secretion of IL1B protein] (PMID 15802305)
- HTR7 protein promotes the reaction [Lipopolysaccharides results in increased secretion of IL6 protein] (PMID 15802305)
- [S-(1,2-dichlorovinyl)cysteine affects the susceptibility to Lipopolysaccharides] which results in increased expression of HTRA3 mRNA (PMID 35811015)
- [NAT10 protein affects the susceptibility to Lipopolysaccharides] which affects the expression of HUWE1 mRNA (PMID 35877022)
- [S-(1,2-dichlorovinyl)cysteine affects the susceptibility to Lipopolysaccharides] which results in increased expression of HUWE1 mRNA (PMID 35811015)
- [S-(1,2-dichlorovinyl)cysteine affects the susceptibility to Lipopolysaccharides] which results in increased expression of HYI-AS1 mRNA (PMID 35811015)
- [Lipopolysaccharides co-treated with Resveratrol] results in increased expression of HYKK mRNA (PMID 26667767)
- [S-(1,2-dichlorovinyl)cysteine affects the susceptibility to Lipopolysaccharides] which results in increased expression of IBSP mRNA (PMID 35811015)
- [S-(1,2-dichlorovinyl)cysteine co-treated with Lipopolysaccharides] results in decreased expression of IBSP mRNA (PMID 35811015)
- 1-(4-(1,1-dimethylheptyl)-2,6-dimethoxyphenyl)-3-methylcyclohexanol inhibits the reaction [Lipopolysaccharides results in increased expression of ICAM1 protein] (PMID 22442067)
- 22-hydroxycholesterol promotes the reaction [Lipopolysaccharides results in increased expression of ICAM1 mRNA] (PMID 19426978)
- 24,25-epoxycholesterol promotes the reaction [Lipopolysaccharides results in increased expression of ICAM1 mRNA] (PMID 19426978)
- 3,4-dihydroxyphenylethanol inhibits the reaction [Lipopolysaccharides results in increased expression of ICAM1 protein] (PMID 12615669)
- 4-methylhistamine inhibits the reaction [Lipopolysaccharides results in increased expression of ICAM1 protein] (PMID 12538815)
- 4-octylphenol promotes the reaction [Lipopolysaccharides results in increased expression of ICAM1 protein] (PMID 37207816)
- acetovanillone inhibits the reaction [Lipopolysaccharides results in increased expression of ICAM1 mRNA] (PMID 20920494)
- acetovanillone inhibits the reaction [Lipopolysaccharides results in increased expression of ICAM1 protein] (PMID 20920494)
- bicalutamide inhibits the reaction [Dihydrotestosterone inhibits the reaction [Lipopolysaccharides results in increased expression of ICAM1 mRNA]] (PMID 16317058)
- Bucladesine inhibits the reaction [Lipopolysaccharides results in increased expression of ICAM1 protein] (PMID 12538815)
- cordycepin inhibits the reaction [Lipopolysaccharides results in increased expression of ICAM1 mRNA] (PMID 21607289)
- Dihydrotestosterone inhibits the reaction [Lipopolysaccharides results in increased expression of ICAM1 mRNA] (PMID 16317058)
- Dihydrotestosterone inhibits the reaction [Lipopolysaccharides results in increased expression of ICAM1 protein] (PMID 16317058)
- Dimaprit inhibits the reaction [Lipopolysaccharides results in increased expression of ICAM1 protein] (PMID 12538815)
- Famotidine inhibits the reaction [Histamine inhibits the reaction [Lipopolysaccharides results in increased expression of ICAM1 protein]] (PMID 12538815)
